Pathway figure: Interplay and roles of oxidative stress, toll-like receptor 4 and Nrf2 in trichloroethene-mediated autoimmunity
Paper: Interplay and roles of oxidative stress, toll-like receptor 4 and Nrf2 in trichloroethene-mediated autoimmunity. Gangduo Wang, et al. Toxicol Appl Pharmacol. ;408:115258-115258. PMC7906116, F8
Possible Homo sapiens genes, matched automatically to the figure's text: TLR4, MYD88, SFN
Possible Mus musculus genes, matched automatically to the figure's text: Tlr4, Myd88, Sfn

Caption: Schematic presentation of our hypothesis. TCE exposure causes oxidative stress and oxidative modification of proteins which interact with TLR signaling and Nrf2-NF-κB pathways, and lead to elevated lymphocyte proliferation, cytokine generation and loss of immune tolerance, eventually resulting to autoimmunity in MRL+/+ mice. Improvement in oxidative stress, dysregulation of TLR signaling and impairment of Nrf2-NF-κB pathway following SFN supplementation attenuates increased activation of lymphocytes and release of cytokines, ultimately leading to alleviation of inflammation/autoimmunity mediated by TCE exposure.
